Type: synthetic organic

Targets:
- Kv10.1 [KCNH1] (gating inhibitor, inhibition, non-selective; pIC50 5.9; human; PMID 23319419)
- Kv11.1 [KCNH2] (activator, activation; pEC50 6.3; human; PMID 19805508)

Ligand: ICA-105574